Organism: Homo sapiens
Assembly: Heteropentamer

Components:
- CHRNA1 (Acetylcholine receptor subunit alpha, UniProt P02708), 2 copies
- CHRNB1 (Acetylcholine receptor subunit beta, UniProt P11230), 1 copy
- CHRNE (Acetylcholine receptor subunit epsilon, UniProt Q04844), 1 copy
- CHRND (Acetylcholine receptor subunit delta, UniProt Q07001), 1 copy

Ligands: acetylcholine (CHEBI:15355)
Disease: Congenital myasthenic syndrome [MONDO:0018940]: Causes general muscle weakness, especially respiratory and feeding problems.; Multiple pterygium syndrome [MONDO:0017415]: Causes either in utero lethality or severely disability due to multiple developmental defects.
Rhea reactions: RHEA:29463, RHEA:34963
PDB structures: 9GU2, 9GU3
EMDB maps: EMD-51570
ChEMBL targets: CHEMBL4106145
Evidence: physical interaction evidence used in manual assertion (ECO:0000353); emdb:EMD-51571
References: PMID 15701510, PMID 40252219

Complex: Muscle-type nicotinic acetylcholine receptor complex, alpha1-beta1-delta-epsilon
Complex Portal accession: CPX-26535
Also called: muscle-type nicotinic acetylcholine receptor; alpha1-beta1-delta-epsilon; muscle-type nicotinic acetylcholine-gated cation channel complex

Ligand-gated ion channel receptor complex. Found in the post-synaptic membrane of neuromuscular junctions, it is sensitive to endogenous achetylcholine and exogenous nicotinic agents. Ligand binding causes a conformational change of the receptor resulting in the formation of a pore that is permeable to Na+ and/or Ca2+ (inward) and K+ (outward) thereby depolarising the neuron and ultimately producing muscle contractions. Mediates fast, short-lived synaptic transmission of neurotransmitters at the foetal extra-junctional, non-innervated muscle but acts slower than the adult receptor. Mutations in several of the actylcholine receptor genes are implicated in Congenital myasthenic syndrome, a disorder of the postsynaptic neuromuscular junction, characterized by early-onset muscle weakness of variable severity.

Properties: Receptor subunits are arranged in a clockwise order alpha-beta-delta-epsilon. Orthosteric ligand binding occurs at the alpha-epsilon and alpha-delta intracellular interfaces.

Gene Ontology: acetylcholine-gated cation channel activity (GO:0022848); acetylcholine binding (GO:0042166); acetylcholine receptor signaling pathway (GO:0095500); nicotinic acetylcholine-gated receptor-channel complex (GO:0005892)